MNXR144485: phosphoglycerate kinase

Reaction: Glyceric acid 1,3-biphosphate + (S)-ADP-alpha-S = (S)-ATP-alpha-S + (2R)-3-phosphoglycerate
Not balanced or not checked.
Compounds:
- Glyceric acid 1,3-biphosphate (MNXM1364465; chebi:89363), C3H8O10P2, charge 0, SMILES O=C(OP(=O)(O)O)C(O)COP(=O)(O)O
- (S)-ADP-alpha-S (MNXM165370; sabiorkM:23764)
- (S)-ATP-alpha-S (MNXM165381; sabiorkM:23758)
- (2R)-3-phosphoglycerate (MNXM727604; chebi:58272), C3H4O7P, charge -3, SMILES O=C([O-])[C@H](O)COP(=O)([O-])[O-]
EC numbers: 2.7.2.3 (phosphoglycerate kinase)

The same reaction in each source database:
- SABIO-RK 9703: Glycerate 3-phosphate + (S)-ATP-alpha-S = Glycerate 1,3-bisphosphate + (S)-ADP-alpha-S
